Regulator: PEX2 (peroxisomal biogenesis factor 2)
Species: Homo sapiens
Database: CollecTRI2
Regulator class: candidate transcription cofactor
Content: signed links from curated resources and from text mining of abstracts (ExTRI2); counts in brackets are statements of an increase or a decrease

Repressed targets (4):
- BDNF (brain derived neurotrophic factor): ExTRI2; PMID 33163488
- CYP27A1 (cytochrome P450 family 27 subfamily A member 1): ExTRI2; PMID 14673138
- MYC (MYC proto-oncogene, bHLH transcription factor): GOA
- SREBF2 (sterol regulatory element binding transcription factor 2): ExTRI2 (1 up, 1 down); PMID 14673138, 24211592

Targets with no sign in the literature, given a positive sign by the database's default rules (2):
- ABCA1 (ATP binding cassette subfamily A member 1): ExTRI2; PMID 14673138
- ABCG1 (ATP binding cassette subfamily G member 1): ExTRI2; PMID 14673138
